Kinetic measurements of one enzymatic reaction
Homo sapiens: aldehyde reductase (EC 1.1.1.21), AKR1B1 (P15121). Source: Aldose reductase from human tissues (PMID 6815419).
  reverse direction; tissue brain; rate law Michaelis-Menten; pH 7; concentration(NADPH) 0 to 8e-05 M, Km(NADPH) 4e-06 M
  reverse direction; tissue lens; inhibited by Quercetin; IC50(Quercetin) 6e-07 M
  reverse direction; tissue placenta; inhibited by Quercetin; IC50(Quercetin) 7e-06 M
  reverse direction; tissue brain; inhibited by Quercetin; IC50(Quercetin) 1e-05 M

Reaction: NADP+ + Alditol <-> H+ + NADPH + Aldose (SABIO-RK)
KEGG Reaction: R02820
MetaNetX Reaction: MNXR147859
Rhea Reaction: 12791